Organism: Saccharomyces cerevisiae S288C
EC: 1.4.1.2

Function:
NAD(+)-dependent glutamate dehydrogenase which degrades glutamate to ammonia and alpha-ketoglutarate.

Reactions catalysed:
L-Glutamic acid + Water + NAD => Ammonium + NADH + Hydrogen Ion + Oxoglutaric acid

Enzyme or complex: NADP-dependent glutamate dehydrogenase 3 (Glutamate dehydrogenase, mitochondrial, GDH2, UniProt P33327)